alpha-Kdo-(2->6)-lipid IVA (H. pylori) (cpd46730) in ModelSEED biochemistry

formula C88H161N2O30P2, charge -5, mass 1789.183; SMILES CCCCCCCCCCCCCCC[C@@H](O)CC(=O)N[C@H]1[C@@H](OP(=O)([O-])[O-])O[C@H](CO[C@@H]2O[C@H](CO[C@]3(C(=O)[O-])C[C@@H](O)[C@@H](O)[C@@H]([C@H](O)CO)O3)[C@@H](OP(=O)([O-])[O-])[C@H](OC(=O)C[C@H](O)CCCCCCCCCCCCCCC)[C@H]2NC(=O)C[C@H](O)CCCCCCCCCCCCC)[C@@H](O)[C@@H]1OC(=O)C[C@H](O)CCCCCCCCCCCCC; InChIKey FNCBZXZRRIOWFJ-OVODTMFQSA-I

Synonyms: (Kdo)-lipid IVA (H. pylori)

MetaCyc CPD2DNV-4

Formed in:
- CMP-KDO + lipid IVA (H. pylori) => CMP + H+ + alpha-Kdo-(2->6)-lipid IVA (H. pylori) (rxn60449)
Consumed in:
- CMP-KDO + alpha-Kdo-(2->6)-lipid IVA (H. pylori) => CMP + H+ + alpha-Kdo-(2->4)-alpha-Kdo-(2->6)-lipid IVA (H. pylori) (rxn60289)